Text mining of the figure suggests these Homo sapiens genes: LYN, VAV1, BIK, SHE, BLNK, RAC1, CDC42, GRB2, SDS, HRAS, PTEN, GSK3B, BAD, MAPK13, ELK1

Caption: Map of BCR-pathway. The process "Immune_BCR pathway" turned out to be significant (p-value 3.48E-13) in ulcerative IC (MetaCore analysis). The map shows a B-cell with the signal transduction from the membrane receptors to the transcription factors in the nucleus. The five columns on the right of an individual signaling component indicate the expression results of the five patient samples (4 ni, 12 ni, 13 ni, 14 ni, 15 ni) relative to the healthy controls. Up-regulated gene expressions are shown in red.
Paper: Gene expression profile of bladder tissue of patients with ulcerative interstitial cystitis. Marianne Gamper, et al. BMC Genomics. 2009;10:199-199. PMC2686735, Figure 5
Pathway figure: Map of BCR-pathway
